Organism: Homo sapiens
Source: HPA subcellular, main location

Members (6):
CAPN6, KLHL12, RAB11A, RAB11B, RAB15, TMEM63A

Category: Centriolar satellite;Vesicles